An enzyme class
Reactions measured:
- H2O + 2-Aminobenzoyl-KLRRSKQ-N-(2,4-dinitrophenyl)ethylenediamine <-> 2-Aminobenzoyl-KLR + RSKQ-N-(2,4-dinitrophenyl)ethylenediamine
- H2O + 2-Aminobenzoyl-KLRLSKQ-N-(2,4-dinitrophenyl)ethylenediamine <-> 2-Aminobenzoyl-KLR + LSKQ-N-(2,4-dinitrophenyl)ethylenediamine
- H2O + 2-Aminobenzoyl-KLRFSKQ-N-(2,4-dinitrophenyl)ethylenediamine <-> 2-Aminobenzoyl-KLR + FSKQ-N-(2,4-dinitrophenyl)ethylenediamine
- H2O + Benzyloxycarbonyl-phenylalanine-arginine 4-methylcoumarin-7-ylamide <-> Benzyloxycarbonyl-Phe-Arg + 7-Amino-4-methylcoumarin
- H2O + S-Benzyl-CFSKQ-N-(2,4-dinitrophenyl)ethylenediamine <-> S-Benzyl-L-cysteine + FSKQ-N-(2,4-dinitrophenyl)ethylenediamine
- H2O + 2-Aminobenzoyl-KLFFSKQ-N-(2,4-dinitrophenyl)ethylenediamine <-> FSKQ-N-(2,4-dinitrophenyl)ethylenediamine + 2-Aminobenzoyl-KLF
- H2O + 2-Aminobenzoyl-KLKFSKQ-N-(2,4-dinitrophenyl)ethylenediamine <-> FSKQ-N-(2,4-dinitrophenyl)ethylenediamine + 2-Aminobenzoyl-KLK
- H2O + 2-Aminobenzoyl-KLGFSKQ-N-(2,4-dinitrophenyl)ethylenediamine <-> FSKQ-N-(2,4-dinitrophenyl)ethylenediamine + 2-Aminobenzoyl-KLG
- H2O + 2-Aminobenzoyl-KFRFSKQ-N-(2,4-dinitrophenyl)ethylenediamine <-> 2-Aminobenzoyl-KFR + FSKQ-N-(2,4-dinitrophenyl)ethylenediamine
- H2O + 2-Aminobenzoyl-KARFSKQ-N-(2,4-dinitrophenyl)ethylenediamine <-> FSKQ-N-(2,4-dinitrophenyl)ethylenediamine + 2-Aminobenzoyl-KAR
- H2O + 2-Aminobenzoyl-KPRFSKQ-N-(2,4-dinitrophenyl)ethylenediamine <-> 2-Aminobenzoyl-KPR + FSKQ-N-(2,4-dinitrophenyl)ethylenediamine
- H2O + 2-Aminobenzoyl-KRRFSKQ-N-(2,4-dinitrophenyl)ethylenediamine <-> 2-Aminobenzoyl-KRR + FSKQ-N-(2,4-dinitrophenyl)ethylenediamine
- H2O + 2-Aminobenzoyl-LLRFSKQ-N-(2,4-dinitrophenyl)ethylenediamine <-> 2-Aminobenzoyl-LLR + FSKQ-N-(2,4-dinitrophenyl)ethylenediamine
- H2O + 2-Aminobenzoyl-HLRFSKQ-N-(2,4-dinitrophenyl)ethylenediamine <-> 2-Aminobenzoyl-HLR + FSKQ-N-(2,4-dinitrophenyl)ethylenediamine
- H2O + 2-Aminobenzoyl-ALRFSKQ-N-(2,4-dinitrophenyl)ethylenediamine <-> 2-Aminobenzoyl-ALR + FSKQ-N-(2,4-dinitrophenyl)ethylenediamine
- H2O + 2-Aminobenzoyl-KLRFFKQ-N-(2,4-dinitrophenyl)ethylenediamine <-> 2-Aminobenzoyl-KLR + FFKQ-N-(2,4-dinitrophenyl)ethylenediamine
- H2O + 2-Aminobenzoyl-KLRFAKQ-N-(2,4-dinitrophenyl)ethylenediamine <-> 2-Aminobenzoyl-KLR + FAKQ-N-(2,4-dinitrophenyl)ethylenediamine
- H2O + 2-Aminobenzoyl-KLRFPKQ-N-(2,4-dinitrophenyl)ethylenediamine <-> 2-Aminobenzoyl-KLR + FPKQ-N-(2,4-dinitrophenyl)ethylenediamine
- H2O + 2-Aminobenzoyl-KLRFSRQ-N-(2,4-dinitrophenyl)ethylenediamine <-> 2-Aminobenzoyl-KLR + FSRQ-N-(2,4-dinitrophenyl)ethylenediamine
- H2O + 2-Aminobenzoyl-KLRFSPQ-N-(2,4-dinitrophenyl)ethylenediamine <-> 2-Aminobenzoyl-KLR + FSPQ-N-(2,4-dinitrophenyl)ethylenediamine
- H2O + Benzoyl-Pro-Phe-Arg-p-nitroanilide <-> 4-Nitroaniline + Benzoyl-Pro-Phe-Arg
- H2O + 2-Aminobenzoyl-RKVVNVSTGKAPEA-3-nitrotyrosine <-> TGKAPEA-3-nitrotyrosine + 2-Aminobenzoyl-RKVVNVS

EC 3.4.22.51, cruzipain (SABIO-RK enzyme)
Other names: congopain; cruzain; evansain; trypanopain
Class: Hydrolases > Acting on peptide bonds (peptide hydrolases) > Cysteine endopeptidases